MNXR202106: reaction in the MetaNetX namespace

Reaction: [(1'E)-5'-(3',3'-dimethyloxiran-2'-yl)-3'-hydroxy-3'-methylpent-1'-en-1'-yl]-quinolinone B (MNXM1378077) = yaequinolone C (MNXM1378307)
Mass and charge balanced.
Compounds:
- [(1'E)-5'-(3',3'-dimethyloxiran-2'-yl)-3'-hydroxy-3'-methylpent-1'-en-1'-yl]-quinolinone B (MNXM1378077; chebi:193079), C27H33NO7, charge 0, SMILES COC1=CC=C([C@@]2(O)C3=C(C=CC(/C=C/C(C)(O)CCC4OC4(C)C)=C3O)NC(=O)[C@@H]2OC)C=C1
- yaequinolone C (MNXM1378307; chebi:193557), C27H33NO7, charge 0, SMILES COC1=CC=C([C@@]2(O)C3=C(C=CC(/C=C/C4(C)CCC(C(C)(C)O)O4)=C3O)NC(=O)[C@@H]2OC)C=C1

The same reaction in each source database:
- MetaCyc RXN-23351: (4E)-1-(3,3-dimethyloxiran-2-yl)-3-hydroxy-3-methylhex-4-en-6-yl-quinolinone B => yaequinolone C
- Rhea 74495: [(1'E)-5'-(3',3'-dimethyloxiran-2'-yl)-3'-hydroxy-3'-methylpent-1'-en-1'-yl]-quinolinone B = yaequinolone C
